Organism: Homo sapiens

Regulation collected from pathway and interaction resources:
- AR (Androgen receptor) regulates transcription of [this gene product] [HTRIdb; PMID 20610535]
- FOXP3 (Forkhead box protein P3) regulates transcription of [this gene product] [HTRIdb; PMID 20554955]
- Binding partners, no direction known: ATF3 [HPRD, SPIKE; PMID 16169070]; CENPE [HINT, IntAct, Lit-BM-17; PMID 17535814, 19779646]; EXOC1 [HINT, IntAct, SPIKE; PMID 33961781, 17043677, 31413325, 17145710]; NDC80 [BioGRID, HINT, HPRD, IntAct, Lit-BM-17, SPIKE; PMID 36883282, 14602875, 14699129, 15961401, 17129783, 20944740, 26496610, 33961781, 35271311, 25416956, 20360068]

Intercellular roles and location: intracellular

Target: NUF2
Identifier: Q9BZD4
Protein name: Kinetochore protein Nuf2